Compound: Juvenile hormone II acid
KEGG compound C04834
Also called: (2E,6E)-(10R,11S)-10,11-Epoxy-3,7,11-trimethyltrideca-2,6-dienoic acid; (2E,6E)-(10R,11S)-10,11-Epoxy-3,7,11-trimethyltrideca-2,6-dienoate; (2E,6E)-10,11-Epoxy-3,7,11-trimethyltridecadienoic acid

## Properties
  Formula: C16H26O3
  Exact mass: 266.1882
  Mol weight: 266.38

## Reactions
  Juvenile hormone II + H2O <=> Juvenile hormone II acid + Methanol (R04608, EC 3.1.1.59)

## Classification
  Lipids > FA  Fatty acyls > FA01 Fatty Acids and Conjugates > FA0107 Epoxy fatty acids

## Cross-references
  PubChem: 7395
  ChEBI: 15580 188206
  LIPIDMAPS: LMFA01070019
  J-GLOBAL: J2.754.804K
